Source: MetaCyc pathway diagram

Processes:
1. hydrogen sulfide + GSSG => GSSH + glutathione
2. GSSH + O2 => S-sulfinatoglutathione + H+
   catalysed by: persulfide dioxygenase; AFE_0269 (sulfur dioxygenase β subunit, Sdo)
3. S-sulfinatoglutathione + H2O => H+ + sulfite + glutathione
4. sulfite + 2 an oxidized c-type cytochrome + H2O => sulfate + 2 a reduced c-type cytochrome + 2 H+
   catalysed by: sulfite dehydrogenase (needs or is activated by heme c, Mo2+, heme b) (inhibited by chloride, sulfate, phosphate); sulfite dehydrogenase; sulfite dehydrogenase [plasma membrane]; sulfite dehydrogenase (SorB, SorA) (needs or is activated by heme b, heme d, Mo2+) (inhibited by sulfate); sulfite dehydrogenase (sulfite dehydrogenase β subunit, sulfite dehydrogenase γ subunit, sulfite dehydrogenase α subunit) (inhibited by Hg2+, N-ethylmaleimide, arsenite, iodoacetate)

This is the pathway superpathway of sulfide oxidation (Starkeya novella)

Identifier: PWY-5335
